Acetamide
KEGG compound C06244

[Properties]
* Formula: C2H5NO
* Exact mass: 59.0371
* Mol weight: 59.07

[Reactions]
* Acetamide + H2O <=> Acetate + Ammonia (R00321, EC 3.5.1.4)

[Cross-references]
* CAS: 60-35-5
* PubChem: 8483
* PDB-CCD: ACM[PDBj]
* NIKKAJI: J2.339F
